# Thiol protease inhibitor
Organism: Homo sapiens
Source: UniProt keyword, keyword

Members (26):
- BIRC5, BIRC6, BIRC7, CARD16, CARD17P, CARD18, CAST, CST1, CST11, CST2, CST3, CST4, CST5, CST6, CST7, CST8, CST9, CST9L, CST9LP1, CSTA, CSTB, CSTL1, KNG1, NAIP, WFDC2, XIAP